Gene cluster studied by experiment.
Organism: Geobacillus thermodenitrificans
Genome: NC_009328.1, 1855422-1909199
Loci: GTNG_RS09195-GTNG_RS09405 (GTNG_1756-GTNG_1801)
Evidence: enzyme activity assay, liquid chromatography and mass spectrometry
PMID: 28616644

Genes in order:

GTNG_RS09195 (xylB), 1-1500 (-): xylulokinase
GTNG_RS09200 (xylA), 1515-2852 (-): xylose isomerase
GTNG_RS09205, 2951-4558 (-): CAZyme, GH43_11 + CBM91
GTNG_RS09210, 5004-5666 (-): SGNH/GDSL hydrolase family protein
GTNG_RS09215, 5689-6483 (-): transcriptional regulator
GTNG_RS09220, 7000-8223 (+): CAZyme, GH10
GTNG_RS09225, 8427-9068 (-): transporter, TC 9.B.28.1.5
GTNG_RS09230, 9148-9993 (-): SDR family oxidoreductase
GTNG_RS09235 (uxuA), 9969-11084 (-): mannonate dehydratase
GTNG_RS09240 (uxaC), 11105-12508 (-): glucuronate isomerase
GTNG_RS09245, 12550-13248 (-): transcription factor, GntR,DBD-SUPERFAMILY + 0039384
GTNG_RS09250, 13366-14016 (-): bifunctional 4-hydroxy-2-oxoglutarate aldolase/2-dehydro-3-deoxy-phosphogluconate aldolase
GTNG_RS09255, 14034-14987 (-): signal transduction protein, PfkB
GTNG_RS09260, 15020-16540 (-): CAZyme, GH39
GTNG_RS09265, 16557-18611 (-): CAZyme, GH67
GTNG_RS09270, 18627-19517 (-): transporter, TC 3.A.1.1.9
GTNG_RS09275, 19532-20482 (-): transporter, TC 3.A.1.1.9
GTNG_RS09280, 20613-22256 (-): transporter, TC 3.A.1.1.9
GTNG_RS09285, 22805-23800 (-): CAZyme, GH10
GTNG_RS09290, 23803-25920 (-): CAZyme, GH52
GTNG_RS09295, 26031-26657 (-): CAZyme, CE4
GTNG_RS09300, 26671-27720 (-): galactose mutarotase
GTNG_RS09305, 27936-28802 (-): transporter, TC 3.A.1.1.41
GTNG_RS09310, 28817-29686 (-): transporter, TC 3.A.1.1.18
GTNG_RS09315, 29762-31084 (-): signal transduction protein, SBP_bac_1
GTNG_RS09320, 31199-31990 (-): transcription factor, HTH_AraC,HTH_AraC,DBD-SUPERFAMILY + 0036286,DBD-SUPERFAMILY + 0035607
GTNG_RS09325, 31990-33720 (-): transporter, TC 8.A.59.2.1
GTNG_RS09330, 34226-34417 (-): hypothetical protein
GTNG_RS09340, 36252-37466 (-): sn-glycerol-1-phosphate dehydrogenase
GTNG_RS09345, 37463-38272 (-): HAD-IIA family hydrolase
GTNG_RS09350, 38330-39325 (-): Gfo/Idh/MocA family oxidoreductase
GTNG_RS09355, 39388-40896 (-): CAZyme, GH51_1
GTNG_RS09360, 40936-41781 (-): transporter, TC 3.A.1.1.34
GTNG_RS09365, 41785-42717 (-): transporter, TC 3.A.1.1.34
GTNG_RS09370, 42845-44152 (-): transporter, TC 3.A.1.1.34
GTNG_RS09375 (araA), 44653-46143 (-): L-arabinose isomerase
GTNG_RS09380, 46160-47854 (-): ribulokinase
GTNG_RS09385 (araD), 47870-48556 (-): L-ribulose-5-phosphate 4-epimerase
GTNG_RS09390, 48648-49742 (-): transcription factor, GntR,DBD-SUPERFAMILY + 0037767
GTNG_RS09395, 49862-51085 (-): transporter, TC 3.A.1.2.5
GTNG_RS09400, 51087-52628 (-): transporter, TC 3.A.1.2.5
GTNG_RS09405, 52702-53778 (-): transporter, TC 3.A.1.2.5

This is xylan degradation locus of Geobacillus thermodenitrificans (PUL0010).